CPT1A (Homo sapiens): relations recorded in PathBank
Pathway Commons derived these pairs by rule from the database's reactions. Any PMIDs belong to those reactions, and may not test the pair.

CPT1A catalyses a step that follows the step catalysed by AGPAT1 [PMID 44, 838734, 3955080, 7551818, 7977144, 8214594 and 30 more]; AGPAT5 [PMID 44, 3955080, 7551818, 7977144, 8214594, 8491807 and 29 more]; GPAM [PMID 9691089].
CPT1A catalyses a step that precedes the step catalysed by AGPAT1; GPAM.